MNXR105721: Y+LAT2 Utilized transport

Reaction: Na(+) [side 1] + L-cysteine [side 1] + L-tryptophan [side 2] = Na(+) [side 2] + L-cysteine [side 2] + L-tryptophan [side 1]
Mass and charge balanced. Transport between compartments.

The same reaction in each source database:
- BiGG r1797 (Y+LAT2 Utilized transport): L-Cysteine [cytosol] + Sodium [cytosol] + L-Tryptophan [extracellular] = L-Tryptophan [cytosol] + L-Cysteine [extracellular] + Sodium [extracellular]
- VMH r1797: Sodium [extracellular] + L-cysteine [extracellular] + L-tryptophan [cytosol] => Sodium [cytosol] + L-cysteine [cytosol] + L-tryptophan [extracellular]
